Reaction: DNA 2,6-diamino-5-formamido-3,4-dihydro-4-oxopyrimidine <=> DNA containing guanine + H2O
KEGG reaction R08403

Equation
DNA 2,6-diamino-5-formamido-3,4-dihydro-4-oxopyrimidine <=> DNA containing guanine + H2O

Compounds
* H2O (C00001, H2O)
* DNA containing guanine (C11475, C10H14N5O7P(C5H8O5PR)n(C5H8O5PR)n)
* DNA 2,6-diamino-5-formamido-3,4-dihydro-4-oxopyrimidine (C16691)

Substrate-product pairs
* DNA containing guanine / DNA 2,6-diamino-5-formamido-3,4-dihydro-4-oxopyrimidine (RC00294)

Enzymes
* purine imidazole-ring cyclase (EC 4.3.2.4)
